Pathway: 1,4-dihydroxy-2-naphthoate biosynthesis
Organism: Mycolicibacterium gilvum (strain PYR-GCK) (Mycobacterium gilvum (strain PYR-GCK))

Class: Quinol/quinone metabolism

Sub-pathway: 1,4-dihydroxy-2-naphthoate from chorismate
Step 2 of 7: 2-succinyl-5-enolpyruvyl-6-hydroxy-3-cyclohexene-1-carboxylate synthase, gene menD (Mflv_5263), UniProt A4T174, EC 2.2.1.9
  isochorismate + 2-oxoglutarate + H(+) = 5-enolpyruvoyl-6-hydroxy-2-succinyl-cyclohex-3-ene-1-carboxylate + CO2 [RHEA:25593]
  Cofactors: Mg(2+), Mn(2+), thiamine diphosphate
  Function: Catalyzes the thiamine diphosphate-dependent decarboxylation of 2-oxoglutarate and the subsequent addition of the resulting succinic semialdehyde-thiamine pyrophosphate anion to isochorismate to yield 2-succinyl-5-enolpyruvyl-6-hydroxy-3-cyclohexene-1-carboxylate (SEPHCHC).
  Evidence for the pathway: by sequence model
